transposase, IS6 family
KEGG ortholog K18320
Symbol: IS15, IS26

[Functional classification]
  KEGG Orthology (KO) > Not Included in Pathway or Brite > Unclassified: genetic information processing > Replication and repair

[Cross-references]
  COG: COG3316

[References]
  Mahillon J and Chandler M. Insertion sequences. Microbiol Mol Biol Rev 62:725-74 (1998) PMID:9729608
